Pathway figure: Haploinsufficiency of the c-myc transcriptional repressor FIR, as a dominant negative-alternative splicing model, promoted p53-dependent T-cell acute lymphoblastic leukemia progression by activating Notch1
Paper: Haploinsufficiency of the c-myc transcriptional repressor FIR, as a dominant negative-alternative splicing model, promoted p53-dependent T-cell acute lymphoblastic leukemia progression by activating Notch1. Kazuyuki Matsushita, et al. Oncotarget. 2015 Mar 10;6(7):5102-5117. PMC4467136, F5
Text mining of the figure suggests these Homo sapiens genes: HES1, DTX1, PTCRA, TP53, NUMB, HES5, NCSTN

Caption: (A) KEGG pathway analysis showed that Notch Signaling pathway was more activated in FIR+/−TP53−/− mice compared with FIR+/−TP53−/− and FIR+/+TP53−/− mice, with the Notch3, Hes1, Notch1, Dtx1 and Ptcra genes upregulated (P=1.4×10−4). Other activated pathways were also shown in .
